Estradiol (JAN/USP/INN)
KEGG drug D00105
Also called: Climara (TN); Divigel (TN); Estrace (TN); Estraderm (TN); Estrasorb (TN); Estring (TN); Estrogel (TN); Innofem (TN); Vagifem (TN); Vivelle (TN)

## Properties
- Formula: C18H24O2
- Exact mass: 272.1776
- Mol weight: 272.38

## Efficacy
- Menstruation disorder agent, Estrogen receptor agonist

## Diseases
- Postmenopausal osteoporosis
- Primary ovarian failure

## Targets
- NR3A (ESR)

## Pathways of the targets
- Estrogen signaling pathway (hsa04915)
- Endocrine and other factor-regulated calcium reabsorption (hsa04961)

## Metabolism
- Enzyme: CYP3A4

## Class
- Hormonal agent
- DG01986  Estrogen
- DG01584  Estrogen receptor agonist
- Musculo-skeletal system agent
- DG03232  Osteoporosis agent
- Metabolizing enzyme substrate
- DG01633  CYP3A/CYP3A4 substrate
- DG02913  CYP3A4 substrate

## Products
- DOTTI (Amneal Pharmaceuticals LLC), DOTTI (Bryant Ranch Prepack), DOTTI (Bryant Ranch Prepack), DOTTI (Bryant Ranch Prepack), DOTTI (Bryant Ranch Prepack), DOTTI (Bryant Ranch Prepack), ESTRACE (A-S Medication Solutions), ESTRACE (Allergan), ESTRADIOL (A-S Medication Solutions), ESTRADIOL (A-S Medication Solutions), ESTRADIOL (A-S Medication Solutions), ESTRADIOL (A-S Medication Solutions), ESTRADIOL (A-S Medication Solutions), ESTRADIOL (A-S Medication Solutions), ESTRADIOL (A-S Medication Solutions), ESTRADIOL (A-S Medication Solutions), ESTRADIOL (A-S Medication Solutions), ESTRADIOL (A-S Medication Solutions), ESTRADIOL (A-S Medication Solutions), ESTRADIOL (A-S Medication Solutions), ESTRADIOL (A-S Medication Solutions), ESTRADIOL (A-S Medication Solutions), ESTRADIOL (A-S Medication Solutions), ESTRADIOL (A-S Medication Solutions), ESTRADIOL (ANI Pharmaceuticals), ESTRADIOL (ANI Pharmaceuticals), ESTRADIOL (ANI Pharmaceuticals), ESTRADIOL (American Health Packaging), ESTRADIOL (Amneal Pharmaceuticals NY LLC), ESTRADIOL (Amneal Pharmaceuticals NY LLC), ESTRADIOL (Amneal Pharmaceuticals NY LLC), ESTRADIOL (Amneal Pharmaceuticals of New York LLC), ESTRADIOL (Asclemed USA), ESTRADIOL (Asclemed USA), ESTRADIOL (Bryant Ranch Prepack), ESTRADIOL (Bryant Ranch Prepack), ESTRADIOL (Bryant Ranch Prepack), ESTRADIOL (Bryant Ranch Prepack), ESTRADIOL (Bryant Ranch Prepack), ESTRADIOL (Bryant Ranch Prepack), ESTRADIOL (Bryant Ranch Prepack), ESTRADIOL (Bryant Ranch Prepack), ESTRADIOL (Bryant Ranch Prepack), ESTRADIOL (Bryant Ranch Prepack), ESTRADIOL (Bryant Ranch Prepack), ESTRADIOL (Bryant Ranch Prepack), ESTRADIOL (Bryant Ranch Prepack), ESTRADIOL (Bryant Ranch Prepack), ESTRADIOL (Coupler LLC), ESTRADIOL (Direct_Rx), ESTRADIOL (Direct_Rx), ESTRADIOL (Direct_Rx), ESTRADIOL (EPIC PHARMA), ESTRADIOL (Encube Ethicals), ESTRADIOL (NorthStar Rx LLC), ESTRADIOL (NorthStar Rx LLC), ESTRADIOL (Northwind Health Company), ESTRADIOL (Northwind Health Company), ESTRADIOL (Northwind Health Company), ESTRADIOL (Northwind Health Company), ESTRADIOL (Northwind Health Company), ESTRADIOL (Noven Therapeutics), ESTRADIOL (NuCare Pharmaceuticals), ESTRADIOL (NuCare Pharmaceuticals), ESTRADIOL (NuCare Pharmaceuticals), ESTRADIOL (NuCare Pharmaceuticals), ESTRADIOL (NuCare Pharmaceuticals), ESTRADIOL (NuCare Pharmaceuticals), ESTRADIOL (PD-Rx Pharmaceuticals), ESTRADIOL (PD-Rx Pharmaceuticals), ESTRADIOL (PD-Rx Pharmaceuticals), ESTRADIOL (PURACAP LABORATORIES), ESTRADIOL (Padagis Israel Pharmaceuticals), ESTRADIOL (PharmPak), ESTRADIOL (PharmPak), ESTRADIOL (Preferred Pharmaceuticals), ESTRADIOL (Preferred Pharmaceuticals), ESTRADIOL (Preferred Pharmaceuticals), ESTRADIOL (Proficient Rx LP), ESTRADIOL (Proficient Rx LP), ESTRADIOL (REMEDYREPACK), ESTRADIOL (REMEDYREPACK), ESTRADIOL (REMEDYREPACK), ESTRADIOL (REMEDYREPACK), ESTRADIOL (REMEDYREPACK), ESTRADIOL (Redpharm Drug), ESTRADIOL (Sandoz), ESTRADIOL (Solaris Pharma Corporation), ESTRADIOL (Teva Pharmaceuticals USA), ESTRADIOL (Teva Pharmaceuticals USA), ESTRADIOL (Xiromed), ESTRADIOL (Zydus Lifesciences Limited), ESTRADIOL (Zydus Lifesciences Limited), ESTRADIOL (Zydus Lifesciences Limited), ESTRADIOL (Zydus Pharmaceuticals USA), ESTRADIOL (Zydus Pharmaceuticals USA), ESTRADIOL (Zydus Pharmaceuticals USA), ESTRADIOL GEL (Encube Ethicals), ESTRADIOL TRANSDERMAL SYSTEM (Sandoz), ESTRADIOL VAGINAL (A-S Medication Solutions), ESTRADIOL VAGINAL (A-S Medication Solutions), ESTRADIOL VAGINAL (AvKARE), ESTRADIOL VAGINAL (Bryant Ranch Prepack), ESTRADIOL VAGINAL (Bryant Ranch Prepack), ESTRADIOL VAGINAL (Bryant Ranch Prepack), ESTRADIOL VAGINAL (NuCare Pharmaceuticals), ESTRADIOL VAGINAL (Padagis Israel Pharmaceuticals), ESTRADIOL VAGINAL (Redpharm Drug), ESTRADIOL VAGINAL CREAM (Prasco Laboratories), LYLLANA (Amneal Pharmaceuticals LLC), YUVAFEM (Amneal Pharmaceuticals LLC), YUVAFEM (AvKARE)

## Classification
- Anatomical Therapeutic Chemical (ATC) classification > G GENITO URINARY SYSTEM AND SEX HORMONES > G03 SEX HORMONES AND MODULATORS OF THE GENITAL SYSTEM > G03C ESTROGENS > G03CA Natural and semisynthetic estrogens, plain > G03CA03 Estradiol
- USP drug classification > Hormonal Agents, Stimulant/Replacement/Modifying (Sex Hormones/Modifiers) > Estrogens > Estradiol
- Therapeutic category of drugs in Japan > 2  Agents affecting individual organs > 24  Hormones > 247  Estrogen and progesterone preparations > 2473  Estradiols
- Classification of Japanese OTC drugs > Drugs for women > 51 Other drugs for women
- Risk category of Japanese OTC drugs > Designated second-class OTC drugs > Inorganic and organic chemicals > Estradiol
- Risk category of Japanese OTC drugs > Second-class OTC drugs > Inorganic and organic chemicals > Estradiol
- Drug groups > Hormonal agent > DG01986  Estrogen > DG00462  Estradiol
- Drug groups > Hormonal agent > DG01584  Estrogen receptor agonist > DG00462  Estradiol
- Drug groups > Musculo-skeletal system agent > DG03232  Osteoporosis agent
- Drug groups > Metabolizing enzyme substrate > DG01633  CYP3A/CYP3A4 substrate > DG02913  CYP3A4 substrate > DG00462  Estradiol
- Target-based classification of drugs > Nuclear receptors > Estrogen like receptors > Estrogen receptor > NR3A (ESR)
- Drug metabolizing enzymes and transporters [br08309.html] > Drug metabolizing enzymes

## Comment
- Estrogen
- Same as: C00951
- Therapeutic category: 2473
- ATC code: G03CA03
- Chemical structure group: DG00462
- Product (DG00462): D00105<JP/US> D01413<JP/US> D04061<US> D04063<US> D07918<US>
- Product (mixture): D09187<JP/US> D09188<JP/US> D12226<US> D12497<US>

## Cross-references
- CAS: 50-28-2
- PubChem: 7847173
- ChEBI: 16469
- PDB-CCD: EST[PDBj]
- LigandBox: D00105
- J-GLOBAL: J4.100I
